Cnnm1 (MGI:MGI:1891366)
Organism: Mus musculus
Type: Gene Ontology causal activity model

Other statements:
- Cnnm1 (located in plasma membrane (part of hippocampus; part of neuron)) [direct assay: PMID 14723793]